A KEGG ortholog group

Pathways:
- PI3K-Akt signaling pathway (map04151)
- Focal adhesion (map04510)
- ECM-receptor interaction (map04512)
- Integrin signaling (map04518)
- Protein digestion and absorption (map04974)
- Human papillomavirus infection (map05165)

Diseases:
- Osteoarthritis with mild chondrodysplasia (H00445)
- Multiple epiphyseal dysplasia (H00476)
- Spondyloepiphyseal dysplasia congenita (H00519)
- Type II collagenopathies (H00520)
- Vitreoretinal degeneration (H00805)
- Legg-Calve-Perthes Disease (H01526)
- Avascular necrosis of femoral head (H01529)
- Achondrogenesis type II (H02066)
- Kniest dysplasia (H02070)
- Czech dysplasia (H02071)
- Stickler syndrome (H02072)
- Spondylometaphyseal dysplasia (H02185)
- Spondyloepimetaphyseal dysplasia (H02187)

Functional classification:
- KEGG Orthology (KO) > Brite Hierarchies > Protein families: signaling and cellular processes > Glycosaminoglycan binding proteins
- Glycosaminoglycan binding proteins > Heparan sulfate / Heparin > Extracellular matrix molecules

This ortholog is collagen type II alpha.
KEGG ortholog K19719
Symbol: COL2A

Genes in model organisms:
- Homo sapiens (human): COL2A1
- Mus musculus (house mouse): Col2a1
- Rattus norvegicus (rat): Col2a1
- Danio rerio (zebrafish): col2a1b, col2a1a

Cross-references:
- GO: 0030020

References:
- Gordon MK and Hahn RA. Collagens. Cell Tissue Res 339:247-57 (2010) doi:10.1007/s00441-009-0844-4
- Muller S et al. Type II collagen as specific marker for mesenchymal chondrosarcomas compared to other small cell sarcomas of the skeleton. Mod Pathol 18:1088-94 (2005) doi:10.1038/modpathol.3800391
- Su MW et al. Nucleotide sequence of the full length cDNA encoding for human type II procollagen. Nucleic Acids Res 17:9473 (1989) PMID:2587267
